Peptidoglycan recycling in Escherichia coli (strain K12)

Class: Cell wall biogenesis

Member: Anhydro-N-acetylmuramic acid kinase, gene anmK (b1640), UniProt P77570, EC 2.7.1.170
  1,6-anhydro-N-acetyl-beta-muramate + ATP + H2O = N-acetyl-D-muramate 6-phosphate + ADP + H(+) [RHEA:24952] PMID:15901686
  Regulation: Strongly inhibited by ADP.
  Function: Catalyzes the specific phosphorylation of 1,6-anhydro-N-acetylmuramic acid (anhMurNAc) with the simultaneous cleavage of the 1,6-anhydro ring, generating MurNAc-6-P. Is required for the utilization of anhMurNAc either imported from the medium or derived from its own cell wall murein, and thus plays a role in cell wall recycling.
Member: Murein tetrapeptide carboxypeptidase, gene ldcA (b1192), UniProt P76008, EC 3.4.17.13
  N-acetyl-D-glucosaminyl-N-acetylmuramoyl-L-alanyl-meso-2,6-diaminoheptanedioyl-D-alanine + H2O = N-acetyl-D-glucosaminyl-N-acetylmuramoyl-L-alanyl-meso-2,6-diaminoheptanedioate + D-alanine [RHEA:48688] PMID:10428950
  Regulation: Inhibited by beta-lactams containing a D-amino acid side chain.
  Location: Cytoplasm
  Evidence for the pathway: experimental (PMID:10428950)
Member: UDP-N-acetylmuramate--L-alanyl-gamma-D-glutamyl-meso-2,6-diaminoheptandioate ligase, gene mpl (b4233), UniProt P37773, EC 6.3.2.45
  UDP-N-acetyl-alpha-D-muramate + L-alanyl-gamma-D-glutamyl-meso-2,6-diaminopimelate + ATP = UDP-N-acetyl-alpha-D-muramoyl-L-alanyl-gamma-D-glutamyl-meso-2,6-diaminopimelate + ADP + phosphate + H(+) [RHEA:29563] PMID:17384195
  Cofactors: Mg(2+)
  Location: Secreted
  Function: Reutilizes the intact tripeptide L-alanyl-gamma-D-glutamyl-meso-diaminopimelate by linking it to UDP-N-acetylmuramate. The enzyme can also use the tetrapeptide L-alanyl-gamma-D-glutamyl-meso-2,6-diaminoheptanedioyl-D-alanine or the pentapeptide L-alanyl-gamma-D-glutamyl-meso-2,6-diaminoheptandioyl-D-alanyl-D-alanine in vivo and in vitro.
  Evidence for the pathway: experimental (PMID:8808921)
Member: N-acetylmuramic acid 6-phosphate etherase, gene murQ (b2428), UniProt P76535, EC 4.2.1.126
  N-acetyl-D-muramate 6-phosphate + H2O = N-acetyl-D-glucosamine 6-phosphate + (R)-lactate [RHEA:26410] PMID:15983044
  Function: Specifically catalyzes the cleavage of the D-lactyl ether substituent of MurNAc 6-phosphate, producing GlcNAc 6-phosphate and D-lactate. Is required for growth on MurNAc as the sole source of carbon and energy. Together with AnmK, is also required for the utilization of anhydro-N-acetylmuramic acid (anhMurNAc) either imported from the medium or derived from its own cell wall murein, and thus plays a role in cell wall recycling.
Member: N-acetyl-D-glucosamine kinase, gene nagK (b1119), UniProt P75959, EC 2.7.1.59
  N-acetyl-D-glucosamine + ATP = N-acetyl-D-glucosamine 6-phosphate + ADP + H(+) [RHEA:17417] PMID:15489439
  Regulation: Strongly inhibited by ADP.
Member: Beta-hexosaminidase, gene nagZ (b1107), UniProt P75949, EC 3.2.1.52
  Hydrolysis of terminal non-reducing N-acetyl-D-hexosamine residues in N-acetyl-beta-D-hexosaminides.
  Regulation: Slightly inhibited by GlcNAc and N-acetylmuramic acid and strongly inhibited by N-acetylglucosaminolactone.
  Location: Cytoplasm
  Evidence for the pathway: by sequence model
Member: L-Ala-D/L-Glu epimerase, gene ycjG (b1325), UniProt P51981, EC 5.1.1.20
  L-alanyl-L-glutamate = L-alanyl-D-glutamate [RHEA:28394] PMID:11747447
  Cofactors: Mg(2+)
